RHEA:22748: 4-hydroxy-4-methyl-2-oxoglutarate aldolase

Enzyme classification: EC 4.1.3.17, 4-hydroxy-4-methyl-2-oxoglutarate aldolase
Equation: 4-hydroxy-4-methyl-2-oxoglutarate = 2 pyruvate
Left side:
- 4-hydroxy-4-methyl-2-oxoglutarate [4-hydroxy-4-methyl-2-oxoglutarate(2−)]: CHEBI:58276; formula C6H6O6, charge -2; SMILES CC(O)(CC(=O)C(=O)[O-])C(=O)[O-]
Right side:
- 2 x pyruvate: CHEBI:15361; formula C3H3O3, charge -1; SMILES CC(=O)C(=O)[O-]
Reaction SMILES (left to right): CC(O)(CC(=O)C(=O)[O-])C(=O)[O-]>>CC(=O)C(=O)[O-].CC(=O)C(=O)[O-]
Status: approved, chemically balanced.
Gene Ontology function: GO:0047443 4-hydroxy-4-methyl-2-oxoglutarate aldolase activity
Cross-references: MetaCyc 4.1.3.17-RXN; KEGG R00008

Enzymes curated in Swiss-Prot (101 proteins, 97 organisms):
- Chaetomium globosum (strain ATCC 6205 / CBS 148.51 / DSM 1962 / NBRC 6347 / NRRL 1970) (Soil fungus): cghB, 4-hydroxy-4-methyl-2-oxoglutarate aldolase cghB (Q2HBN5; physiological direction right-to-left; experimental; PMID:26360642)
- Hapsidospora irregularis: tasA, 4-hydroxy-4-methyl-2-oxoglutarate aldolase tasA (A0A0F7GG11; physiological direction right-to-left; experimental; PMID:25885659)
- Pseudomonas putida (strain ATCC 47054 / DSM 6125 / CFBP 8728 / NCIMB 11950 / KT2440): galC, 4-carboxy-4-hydroxy-2-oxoadipic acid aldolase (Q88JX9; experimental; PMID:21219457); PP_2084, Putative 4-hydroxy-4-methyl-2-oxoglutarate aldolase (Q88L51)
- Pseudomonas putida (strain ATCC 700007 / DSM 6899 / JCM 31910 / BCRC 17059 / LMG 24140 / F1): Pput_1361, 4-hydroxy-4-methyl-2-oxoglutarate aldolase/4-carboxy-4-hydroxy-2-oxoadipate aldolase (A5W059; experimental; PMID:20843800, PMID:24359411); Pput_3656, Putative 4-hydroxy-4-methyl-2-oxoglutarate aldolase (A5W6M0)
- Pseudomonas straminea (Phytopseudomonas straminea): proA, 4-hydroxy-4-methyl-2-oxoglutarate aldolase/4-carboxy-4-hydroxy-2-oxoadipate aldolase (Q9AQI0; experimental; PMID:11826967, PMID:2229032)
- Saccharomyces cerevisiae (strain ATCC 204508 / S288c) (Baker's yeast): YER010C, 4-hydroxy-4-methyl-2-oxoglutarate aldolase (P40011; experimental; PMID:24359411)
- Sphingobium sp. (strain NBRC 103272 / SYK-6): ligK, 4-carboxy-4-hydroxy-2-oxoadipate aldolase (G2IQQ8; experimental; PMID:29658701)
- Thermus thermophilus (strain ATCC 27634 / DSM 579 / HB8): TTHA1322, 4-hydroxy-4-methyl-2-oxoglutarate aldolase (Q5SIP7; experimental; PMID:24359411)
- Acinetobacter baylyi (strain ATCC 33305 / BD413 / ADP1): ACIAD1391, Putative 4-hydroxy-4-methyl-2-oxoglutarate aldolase (Q6FCF4)
- Albidiferax ferrireducens (strain ATCC BAA-621 / DSM 15236 / T118) (Rhodoferax ferrireducens): Rfer_1955, Putative 4-hydroxy-4-methyl-2-oxoglutarate aldolase (Q21X23)
- Alcanivorax borkumensis (strain ATCC 700651 / DSM 11573 / NCIMB 13689 / SK2): ABO_1245, Putative 4-hydroxy-4-methyl-2-oxoglutarate aldolase (Q0VQ55)
- Alkalilimnicola ehrlichii (strain ATCC BAA-1101 / DSM 17681 / MLHE-1): Mlg_1172, Putative 4-hydroxy-4-methyl-2-oxoglutarate aldolase (Q0A9G6)
- Arabidopsis thaliana (Mouse-ear cress): At5g16450, Putative 4-hydroxy-4-methyl-2-oxoglutarate aldolase 2 (Q9FFE0); At5g56260, Putative 4-hydroxy-4-methyl-2-oxoglutarate aldolase 3 (Q9FH13); At3g02770, Putative 4-hydroxy-4-methyl-2-oxoglutarate aldolase 1 (Q9M8R9)
- Aromatoleum aromaticum (strain DSM 19018 / LMG 30748 / EbN1) (Azoarcus sp. (strain EbN1)): AZOSEA25360, Putative 4-hydroxy-4-methyl-2-oxoglutarate aldolase (Q5P203)
- Azotobacter vinelandii (strain DJ / ATCC BAA-1303): Avin_23290, Putative 4-hydroxy-4-methyl-2-oxoglutarate aldolase (C1DHC2)
- Bacillus anthracis: BA_3368, Putative 4-hydroxy-4-methyl-2-oxoglutarate aldolase (Q81N49)
- Bacillus cereus (strain ATCC 10987 / NRS 248): BCE_3327, Putative 4-hydroxy-4-methyl-2-oxoglutarate aldolase (Q734S7)
- Bacillus cereus (strain ZK / E33L): BCE33L3012, Putative 4-hydroxy-4-methyl-2-oxoglutarate aldolase (Q638R8)
- Burkholderia mallei (strain ATCC 23344): BMA1593, Putative 4-hydroxy-4-methyl-2-oxoglutarate aldolase (Q62J86)
- Burkholderia mallei (strain NCTC 10229): BMA10229_A3218, Putative 4-hydroxy-4-methyl-2-oxoglutarate aldolase (A2SB35)
- Burkholderia mallei (strain NCTC 10247): BMA10247_1368, Putative 4-hydroxy-4-methyl-2-oxoglutarate aldolase (A3MKY3)
- Burkholderia mallei (strain SAVP1): BMASAVP1_A2095, Putative 4-hydroxy-4-methyl-2-oxoglutarate aldolase (A1V5A8)
- Burkholderia multivorans (strain ATCC 17616 / 249): Bmul_1223, Putative 4-hydroxy-4-methyl-2-oxoglutarate aldolase (A9AHQ6)
- Burkholderia pseudomallei (strain 1106a): BURPS1106A_2531, Putative 4-hydroxy-4-methyl-2-oxoglutarate aldolase (A3NWR9)
- Burkholderia pseudomallei (strain 1710b): BURPS1710b_2618, Putative 4-hydroxy-4-methyl-2-oxoglutarate aldolase (Q3JQZ3)
- Burkholderia pseudomallei (strain 668): BURPS668_2477, Putative 4-hydroxy-4-methyl-2-oxoglutarate aldolase (A3NAY8)
- Burkholderia pseudomallei (strain K96243): BPSL2194, Putative 4-hydroxy-4-methyl-2-oxoglutarate aldolase (Q63SX7)
- Burkholderia thailandensis (strain ATCC 700388 / DSM 13276 / CCUG 48851 / CIP 106301 / E264): BTH_I1992, Putative 4-hydroxy-4-methyl-2-oxoglutarate aldolase (Q2SX33)
- Chromobacterium violaceum (strain ATCC 12472 / DSM 30191 / JCM 1249 / CCUG 213 / NBRC 12614 / NCIMB 9131 / NCTC 9757 / MK): CV_1640, Putative 4-hydroxy-4-methyl-2-oxoglutarate aldolase (Q7NXI6)
- Corynebacterium efficiens (strain DSM 44549 / YS-314 / AJ 12310 / JCM 11189 / NBRC 100395): CE0987, Putative 4-hydroxy-4-methyl-2-oxoglutarate aldolase (Q8FQY0)
- Corynebacterium glutamicum (strain ATCC 13032 / DSM 20300 / JCM 1318 / BCRC 11384 / CCUG 27702 / LMG 3730 / NBRC 12168 / NCIMB 10025 / NRRL B-2784 / 534): Cgl0925, Putative 4-hydroxy-4-methyl-2-oxoglutarate aldolase (Q8NRW6)
- Corynebacterium jeikeium (strain K411): jk0900, Putative 4-hydroxy-4-methyl-2-oxoglutarate aldolase (Q4JVU3)
- Cupriavidus necator (strain ATCC 17699 / DSM 428 / KCTC 22496 / NCIMB 10442 / H16 / Stanier 337) (Ralstonia eutropha): H16_A2230, Putative 4-hydroxy-4-methyl-2-oxoglutarate aldolase (Q0K9J4)
- Cupriavidus pinatubonensis (strain JMP 134 / LMG 1197) (Cupriavidus necator (strain JMP 134)): Reut_A1963, Putative 4-hydroxy-4-methyl-2-oxoglutarate aldolase (Q46ZV6)
- Cupriavidus taiwanensis (strain DSM 17343 / BCRC 17206 / CCUG 44338 / CIP 107171 / LMG 19424 / R1) (Ralstonia taiwanensis (strain LMG 19424)): RALTA_A1769, Putative 4-hydroxy-4-methyl-2-oxoglutarate aldolase (B3R2J3)
- Dechloromonas aromatica (strain RCB): Daro_3096, Putative 4-hydroxy-4-methyl-2-oxoglutarate aldolase (Q47BF5)
- Deinococcus radiodurans (strain ATCC 13939 / DSM 20539 / JCM 16871 / CCUG 27074 / LMG 4051 / NBRC 15346 / NCIMB 9279 / VKM B-1422 / R1): DR_0859, Putative 4-hydroxy-4-methyl-2-oxoglutarate aldolase (Q9RW10)
- Ectopseudomonas mendocina (strain ymp) (Pseudomonas mendocina): Pmen_2087, Putative 4-hydroxy-4-methyl-2-oxoglutarate aldolase (A4XU32)
- Hahella chejuensis (strain KCTC 2396): HCH_02125, Putative 4-hydroxy-4-methyl-2-oxoglutarate aldolase (Q2SK70)
- Halalkalibacterium halodurans (strain ATCC BAA-125 / DSM 18197 / FERM 7344 / JCM 9153 / C-125) (Bacillus halodurans): BH1938, Putative 4-hydroxy-4-methyl-2-oxoglutarate aldolase (Q9KBI9)
- Halorhodospira halophila (strain DSM 244 / SL1) (Ectothiorhodospira halophila (strain DSM 244 / SL1)): Hhal_0465, Putative 4-hydroxy-4-methyl-2-oxoglutarate aldolase (A1WU91)
- Laribacter hongkongensis (strain HLHK9): LHK_01472, Putative 4-hydroxy-4-methyl-2-oxoglutarate aldolase (C1D7M1)
- Marinomonas sp. (strain MWYL1): Mmwyl1_2071, Putative 4-hydroxy-4-methyl-2-oxoglutarate aldolase (A6VX14)
- Methylococcus capsulatus (strain ATCC 33009 / NCIMB 11132 / Bath): MCA1813, Putative 4-hydroxy-4-methyl-2-oxoglutarate aldolase (Q607E7)
- Mycobacterium avium (strain 104): MAV_0174, Putative 4-hydroxy-4-methyl-2-oxoglutarate aldolase (A0Q981)
- Mycobacterium bovis (strain ATCC BAA-935 / AF2122/97): BQ2027_MB3883, Putative 4-hydroxy-4-methyl-2-oxoglutarate aldolase (P0A667)
- Mycobacterium bovis (strain BCG / Pasteur 1173P2): BCG_3916, Putative 4-hydroxy-4-methyl-2-oxoglutarate aldolase (A1KQI8)
- Mycobacterium bovis (strain BCG / Tokyo 172 / ATCC 35737 / TMC 1019): JTY_3918, Putative 4-hydroxy-4-methyl-2-oxoglutarate aldolase (C1AIV9)
- Mycobacterium leprae (strain Br4923): MLBr00066, Putative 4-hydroxy-4-methyl-2-oxoglutarate aldolase (B8ZTT3)
- Mycobacterium leprae (strain TN): ML0066, Putative 4-hydroxy-4-methyl-2-oxoglutarate aldolase (Q9CDD2)
- Mycobacterium sp. (strain JLS): Mjls_5435, Putative 4-hydroxy-4-methyl-2-oxoglutarate aldolase (A3Q7S1)
- Mycobacterium sp. (strain KMS): Mkms_5144, Putative 4-hydroxy-4-methyl-2-oxoglutarate aldolase (A1UNC5)
- Mycobacterium sp. (strain MCS): Mmcs_5056, Putative 4-hydroxy-4-methyl-2-oxoglutarate aldolase (Q1B1S4)
- Mycobacterium tuberculosis (strain ATCC 25177 / H37Ra): MRA_3893, Putative 4-hydroxy-4-methyl-2-oxoglutarate aldolase (A5U9I2)
- Mycobacterium tuberculosis (strain ATCC 25618 / H37Rv): rraA, Putative 4-hydroxy-4-methyl-2-oxoglutarate aldolase (P9WGY3)
- Mycobacterium tuberculosis (strain CDC 1551 / Oshkosh): rraA, Putative 4-hydroxy-4-methyl-2-oxoglutarate aldolase (P9WGY2)
- Mycolicibacterium gilvum (strain PYR-GCK) (Mycobacterium gilvum (strain PYR-GCK)): Mflv_1124, Putative 4-hydroxy-4-methyl-2-oxoglutarate aldolase (A4T3Z0)
- Mycolicibacterium paratuberculosis (strain ATCC BAA-968 / K-10) (Mycobacterium paratuberculosis): MAP_0181c, Putative 4-hydroxy-4-methyl-2-oxoglutarate aldolase (Q745I2)
- Mycolicibacterium smegmatis (strain ATCC 700084 / mc(2)155) (Mycobacterium smegmatis): rraA, Putative 4-hydroxy-4-methyl-2-oxoglutarate aldolase (A0R664)
- Mycolicibacterium vanbaalenii (strain DSM 7251 / JCM 13017 / BCRC 16820 / KCTC 9966 / NRRL B-24157 / PYR-1) (Mycobacterium vanbaalenii): Mvan_5682, Putative 4-hydroxy-4-methyl-2-oxoglutarate aldolase (A1TGZ7)
- Nocardia farcinica (strain IFM 10152): NFA_1040, Putative 4-hydroxy-4-methyl-2-oxoglutarate aldolase (Q5Z3P5)
- Paraburkholderia phymatum (strain DSM 17167 / CIP 108236 / LMG 21445 / STM815) (Burkholderia phymatum): Bphy_1374, Putative 4-hydroxy-4-methyl-2-oxoglutarate aldolase (B2JIG2)
- Paraburkholderia phytofirmans (strain DSM 17436 / LMG 22146 / PsJN) (Burkholderia phytofirmans): Bphyt_2492, Putative 4-hydroxy-4-methyl-2-oxoglutarate aldolase (B2SXN2)
- Paraburkholderia xenovorans (strain LB400): Bxeno_A2772, Putative 4-hydroxy-4-methyl-2-oxoglutarate aldolase (Q13X79)
- Photobacterium profundum (strain SS9): PBPRA0549, Putative 4-hydroxy-4-methyl-2-oxoglutarate aldolase (Q6LUQ3)
- Pseudomonas aeruginosa (strain ATCC 15692 / DSM 22644 / CIP 104116 / JCM 14847 / LMG 12228 / 1C / PRS 101 / PAO1): PA1772, Putative 4-hydroxy-4-methyl-2-oxoglutarate aldolase (Q9I2W7)
- Pseudomonas aeruginosa (strain LESB58): PLES_35571, Putative 4-hydroxy-4-methyl-2-oxoglutarate aldolase (B7VBA7)
- Pseudomonas aeruginosa (strain UCBPP-PA14): PA14_41640, Putative 4-hydroxy-4-methyl-2-oxoglutarate aldolase (Q02KR3)
- Pseudomonas entomophila (strain DSM 28517 / CCUG 61470 / CECT 7985 / L48): PSEEN1744, Putative 4-hydroxy-4-methyl-2-oxoglutarate aldolase (Q1ICM4)
- Pseudomonas fluorescens: Putative 4-hydroxy-4-methyl-2-oxoglutarate aldolase (Q9S4U0)
- Pseudomonas fluorescens (strain ATCC BAA-477 / NRRL B-23932 / Pf-5): PFL_1871, Putative 4-hydroxy-4-methyl-2-oxoglutarate aldolase (Q4KFJ3)
- Pseudomonas fluorescens (strain Pf0-1): Pfl01_1772, Putative 4-hydroxy-4-methyl-2-oxoglutarate aldolase (Q3KFE1)
- Pseudomonas fluorescens (strain SBW25): PFLU_4617, Putative 4-hydroxy-4-methyl-2-oxoglutarate aldolase (C3K0T6)
- Pseudomonas paraeruginosa (strain DSM 24068 / PA7) (Pseudomonas aeruginosa (strain PA7)): PSPA7_3534, Putative 4-hydroxy-4-methyl-2-oxoglutarate aldolase (A6V753)
- Pseudomonas putida (strain GB-1): PputGB1_1595, Putative 4-hydroxy-4-methyl-2-oxoglutarate aldolase (B0KG79)
- Pseudomonas putida (strain W619): PputW619_1602, Putative 4-hydroxy-4-methyl-2-oxoglutarate aldolase (B1J596)
- Pseudomonas savastanoi pv. phaseolicola (strain 1448A / Race 6) (Pseudomonas syringae pv. phaseolicola (strain 1448A / Race 6)): PSPPH_2063, Putative 4-hydroxy-4-methyl-2-oxoglutarate aldolase (Q48JZ3)
- Pseudomonas syringae pv. syringae (strain B728a): Psyr_2092, Putative 4-hydroxy-4-methyl-2-oxoglutarate aldolase (Q4ZUN7)
- Pseudomonas syringae pv. tomato (strain ATCC BAA-871 / DC3000): PSPTO_2294, Putative 4-hydroxy-4-methyl-2-oxoglutarate aldolase (Q883Q6)
- Ralstonia nicotianae (strain ATCC BAA-1114 / GMI1000) (Ralstonia solanacearum): RSc1354, Putative 4-hydroxy-4-methyl-2-oxoglutarate aldolase (Q8XZP1)
- Rhodospirillum centenum (strain ATCC 51521 / SW): RC1_2349, Putative 4-hydroxy-4-methyl-2-oxoglutarate aldolase (B6IPN3)
- Saccharopolyspora erythraea (strain ATCC 11635 / DSM 40517 / JCM 4748 / NBRC 13426 / NCIMB 8594 / NRRL 2338): SACE_2149, Putative 4-hydroxy-4-methyl-2-oxoglutarate aldolase (A4FBN0)
- Shewanella oneidensis (strain ATCC 700550 / JCM 31522 / CIP 106686 / LMG 19005 / NCIMB 14063 / MR-1): SO_2567, Putative 4-hydroxy-4-methyl-2-oxoglutarate aldolase (Q8EE23)
- Stutzerimonas stutzeri (strain A1501) (Pseudomonas stutzeri): PST_2040, Putative 4-hydroxy-4-methyl-2-oxoglutarate aldolase (A4VL60)
- Thermus thermophilus (strain ATCC BAA-163 / DSM 7039 / HB27): TT_C0958, Putative 4-hydroxy-4-methyl-2-oxoglutarate aldolase (Q72J23)
- Thioalkalivibrio sulfidiphilus (strain HL-EbGR7): Tgr7_2551, Putative 4-hydroxy-4-methyl-2-oxoglutarate aldolase (B8GM40)
- Vibrio cholerae serotype O1 (strain ATCC 39315 / El Tor Inaba N16961): VC_2366, Putative 4-hydroxy-4-methyl-2-oxoglutarate aldolase (Q9KPK1)
- Vibrio parahaemolyticus serotype O3:K6 (strain RIMD 2210633): VP0492, Putative 4-hydroxy-4-methyl-2-oxoglutarate aldolase (Q87SD2)
- Vibrio vulnificus (strain CMCP6): VV1_0547, Putative 4-hydroxy-4-methyl-2-oxoglutarate aldolase (Q8DEP0)
- Vibrio vulnificus (strain YJ016): VV0648, Putative 4-hydroxy-4-methyl-2-oxoglutarate aldolase (Q7MNR7)
- Xanthomonas campestris pv. campestris (strain 8004): XC_1480, Putative 4-hydroxy-4-methyl-2-oxoglutarate aldolase (Q4UWM5)
- Xanthomonas campestris pv. campestris (strain ATCC 33913 / DSM 3586 / NCPPB 528 / LMG 568 / P 25): XCC2637, Putative 4-hydroxy-4-methyl-2-oxoglutarate aldolase (Q8P7H4)
- Xanthomonas campestris pv. campestris (strain B100): xcc-b100_1525, Putative 4-hydroxy-4-methyl-2-oxoglutarate aldolase (B0RQZ0)
- Xanthomonas citri pv. citri (strain 306): XAC2807, Putative 4-hydroxy-4-methyl-2-oxoglutarate aldolase (Q8PIT8)
- Xanthomonas euvesicatoria pv. vesicatoria (strain 85-10) (Xanthomonas campestris pv. vesicatoria): XCV2968, Putative 4-hydroxy-4-methyl-2-oxoglutarate aldolase (Q3BRB4)
- Xanthomonas oryzae pv. oryzae (strain MAFF 311018): XOO1443, Putative 4-hydroxy-4-methyl-2-oxoglutarate aldolase (Q2P5H9)
- Xanthomonas oryzae pv. oryzae (strain PXO99A): PXO_04832, Putative 4-hydroxy-4-methyl-2-oxoglutarate aldolase (B2SSI8)

Literature: PMID:21219457, PMID:24359411, PMID:7154956, PMID:11826967, PMID:2229032, PMID:5076765
